Type: protein
Organism: Homo sapiens

Targets:
- [this protein] up-regulates CRK by binding. PMID 19426560, PMID 10733900
- [this protein] up-regulates GRB2 by binding. PMID 7935391
- [this protein] up-regulates NCK1 by binding. PMID 10026169
- [this protein] up-regulates NCK2 by binding. PMID 10026169
- [this protein] up-regulates RASA1 by binding. PMID 11896619
- [this protein] up-regulates the activity of ABL1 by phosphorylation at Tyr226, Tyr393. PMID 19275932
- [this protein] up-regulates the activity of ABL2 by phosphorylation at Tyr303, Tyr139, Tyr272, Tyr161, Tyr310, Tyr299, Tyr116. PMID 34144039
- [this protein] up-regulates the activity of FYN by phosphorylation at Tyr28. PMID 9425276
- [this protein] up-regulates the activity of GNAI1 by phosphorylation at Tyr154, Tyr320, Tyr155. PMID 33139573
- [this protein] up-regulates the activity of GRK2 by phosphorylation. PMID 15994317
- [this protein] up-regulates the activity of GRK5 by phosphorylation. PMID 19092051
- [this protein] up-regulates the activity of [this protein] by phosphorylation at Tyr775, Tyr581, Tyr763, Tyr579, Tyr716, Tyr740. PMID 8940081, PMID 9642269, PMID 10391677, PMID 8195171
- [this protein] up-regulates [this protein] by phosphorylation at Tyr1009, Tyr1021, Tyr771. PMID 1396585, PMID 1314164
- [this protein] up-regulates PLCG1 by phosphorylation. PMID 7535778
- [this protein] up-regulates PTK2 by phosphorylation at Tyr5, Tyr194. PMID 20802513
- [this protein] up-regulates the activity of PTPN11 by phosphorylation at Tyr542. PMID 8041791
- [this protein] up-regulates SHC1 by phosphorylation. PMID 8195171
- [this protein] up-regulates the activity of SRC by phosphorylation at Tyr419. PMID 15489898
- [this protein] up-regulates the activity of TNK2 by phosphorylation at Tyr635. PMID 25257795
- [this protein] acts, with unknown effect, on [this protein] by phosphorylation at Tyr857, Tyr751. PMID 2550144

Regulator: PDGFRB
Identifier: P09619
Protein name: Platelet-derived growth factor receptor beta